MNXR115597: 17alpha-hydroxyprogesterone deacetylase

Reaction: acetate + an oxidized flavin + androst-4-ene-3,17-dione + H2O = a reduced flavin + 17alpha-hydroxyprogesterone + O2
Not balanced or not checked.
EC numbers: 1.14.14.32 (17alpha-hydroxyprogesterone deacetylase)

The same reaction in each source database:
- MetaCyc 4.1.2.30-RXN: 17-alpha-hydroxyprogesterone + a reduced [NADPH-hemoprotein reductase] + dioxygen => androstenedione + acetate + an oxidized [NADPH-hemoprotein reductase] + H2O + H+
